bellidifolin
Homo sapiens, Comparative Toxicogenomics Database, MeSH C091291

Bellidifolin results in decreased expression of mRNA:
- CEBPB, PTGER2, PTGER4, STAT3 (PMID 33299414)

Bellidifolin results in increased expression of protein:
- CASP3, CASP8 (PMID 33299414)

Bellidifolin results in decreased expression of protein:
- PARP1, PTGS2 (PMID 33299414)

Interactions in context:
- bellidifolin inhibits the reaction [[Oxygen deficiency co-treated with Glucose deficiency] results in increased expression of CASP1 protein] (PMID 37127800)
- bellidifolin inhibits the reaction [[Oxygen deficiency co-treated with Glucose deficiency] affects the localization of GSDMD protein alternative form] (PMID 37127800)
- bellidifolin inhibits the reaction [[Oxygen deficiency co-treated with Glucose deficiency] results in increased expression of GSDMD protein] (PMID 37127800)
- bellidifolin inhibits the reaction [[Oxygen deficiency co-treated with Glucose deficiency] results in increased secretion of IL18 protein] (PMID 37127800)
- bellidifolin inhibits the reaction [[Oxygen deficiency co-treated with Glucose deficiency] results in increased secretion of IL1B protein] (PMID 37127800)
- bellidifolin inhibits the reaction [[Oxygen deficiency co-treated with Glucose deficiency] results in increased expression of NLRP3 protein] (PMID 37127800)
- bellidifolin inhibits the reaction [[Oxygen deficiency co-treated with Glucose deficiency] results in increased expression of PYCARD protein] (PMID 37127800)
- bellidifolin inhibits the reaction [TGFB1 protein results in increased phosphorylation of SMAD3 protein] (PMID 35586685)
- bellidifolin inhibits the reaction [TGFB1 protein results in increased expression of SOX9 protein] (PMID 35586685)
- bellidifolin results in decreased expression of and results in decreased phosphorylation of STAT3 protein (PMID 33299414)

Effects on cell and tissue processes:
- bellidifolin results in decreased cell population proliferation, in Lung, A549 Cells (PMID 33299414)
- bellidifolin results in increased mitotic chromosome condensation, in Lung, A549 Cells (PMID 33299414)
- bellidifolin affects mitotic G2 phase, in Lung, A549 Cells (PMID 33299414)
- bellidifolin affects mitotic S phase, in Lung, A549 Cells (PMID 33299414)
- bellidifolin inhibits the reaction [[Oxygen deficiency co-treated with Glucose deficiency] results in increased positive regulation of pyroptosis], in Brain, Pericytes, Cell Line (PMID 37127800)
- bellidifolin inhibits the reaction [[[[Oxygen deficiency co-treated with Glucose deficiency] affects the localization of GSDMD protein alternative form] which results in increased positive regulation of reactive oxygen species biosynthetic process] which results in increased abundance of Reactive Oxygen Species], in Brain, Pericytes, Mitochondria, Mitochondrial Membranes, Cell Line (PMID 37127800)
